SynGO synapse annotation of Chrnb2
GO-CAM causal activity model. Organism: Rattus norvegicus.
Rationale: Fig.4: Localization of beta2 to the postsynaptic specialization of cholinergic synapses in the superior cervical ganglion is assayed using a RA-labeled toxin (toxin F/neuronal bungarotoxin/nBgt) that specifically binds the alpha3/beta2 nAChR subtype.. Experimental description: Tissues were from rat species: "Briefly, SCG of newborn rats (Sprague-Dawley) were dissociated enzymatically, ...."
Gene products: Chrnb2

Annotated activities:
1. activity of Chrnb2 [cell-based assay, electron microscopy, immunodetection assay: PMID 3380297]
   occurs in: postsynaptic specialization membrane (part of cholinergic synapse (part of superior cervical ganglion)) [PMID 3380297]